2-deoxy-D-ribose 1-phosphate degradation in Finegoldia magna (strain ATCC 29328 / DSM 20472 / WAL 2508) (Peptostreptococcus magnus)

Class: Carbohydrate degradation

Sub-pathway: D-glyceraldehyde 3-phosphate and acetaldehyde from 2-deoxy-alpha-D-ribose 1-phosphate
Step 2 of 2: Deoxyribose-phosphate aldolase, gene deoC (FMG_0405), UniProt B0S0N1, EC 4.1.2.4
  2-deoxy-D-ribose 5-phosphate = D-glyceraldehyde 3-phosphate + acetaldehyde [RHEA:12821]
  Location: Cytoplasm
  Evidence for the pathway: by sequence model
